MIBiG BGC0001976: eupenifeldin

Organism: Phoma sp. (NCBI taxon 1707701)
Biosynthetic class: terpene
Locus: MK400120.1
Annotation: completeness unknown, quality questionable.

Compounds
- eupenifeldin: C33H40O7, 548.2774 Da; SMILES CC1=C2CC3CC(C4(C(CC5=C(C=C(C(=O)C=C5O4)O)C)CC(/C=C/CC3(OC2=CC(=O)C(=C1)O)C)(C)C)C)O; database ids chemspider:58909237, npatlas:NPA016468, pubchem:135612713

Genes, in cluster order
- eupC (QCO93106.1): iron-dependent oxygenase. predicted role: biosynthetic, additional; domains 2OG-FeII_Oxy
- eupG (QCO93107.1): short-chain dehydrogenase/reductase. predicted role: biosynthetic, additional; domain order PKS_KR
- eupM (QCO93108.1): monocarboxylate transporter. predicted role: transport
- eupB (QCO93109.1): monooxygenase. predicted role: other
- eupA (QCO93110.1): polyketide synthase. predicted role: biosynthetic; domain order SAT - PKS_KS(Iterative-KS) - PKS_AT - PP-binding - cMT - NAD_binding_4
- eupF (QCO93111.1): hypothetical protein
- eupE (QCO93112.1): humulene synthase
- eupR (QCO93113.1): transcription factor
- eupH (QCO93114.1): oxidoreductase. predicted role: other
- eupD (QCO93115.1): Cytochrome P450 monooxygenase. predicted role: biosynthetic, additional; domains p450
- eupT (QCO93116.1): ABC transporter. predicted role: transport

References: PMID 30980906, PMID 31461283